HOXD10 (homeobox D10)
Signalling relations curated in SPIKE. Organism: Homo sapiens.

- Upstream: MIR10B inhibits (-) HOXD10. Western blot [Ma 2007, PMID 17898713]